TRNA-queuosine biosynthesis in Neisseria gonorrhoeae (strain ATCC 700825 / FA 1090)

Class: tRNA modification

Member: S-adenosylmethionine:tRNA ribosyltransferase-isomerase, gene queA (NGO_0047), UniProt Q5FAH3, EC 2.4.99.17
  7-aminomethyl-7-carbaguanosine(34) in tRNA + S-adenosyl-L-methionine = epoxyqueuosine(34) in tRNA + adenine + L-methionine + 2 H(+) [RHEA:32155]
  Location: Cytoplasm
  Evidence for the pathway: by sequence model
Member: NADPH-dependent 7-cyano-7-deazaguanine reductase, gene queF (NGO_1684), UniProt Q5F678, EC 1.7.1.13
  7-aminomethyl-7-carbaguanine + 2 NADP(+) = 7-cyano-7-carbaguanine + 2 NADPH + 3 H(+) [RHEA:13409]
  Location: Cytoplasm
  Function: Catalyzes the NADPH-dependent reduction of 7-cyano-7-deazaguanine (preQ0) to 7-aminomethyl-7-deazaguanine (preQ1).
  Evidence for the pathway: by sequence model
Member: Queuine tRNA-ribosyltransferase, gene tgt (NGO_0294), UniProt Q5F9U5, EC 2.4.2.29
  7-aminomethyl-7-carbaguanine + guanosine(34) in tRNA = 7-aminomethyl-7-carbaguanosine(34) in tRNA + guanine [RHEA:24104]
  Cofactors: Zn(2+)
  Evidence for the pathway: by sequence model
